# XylR regulon

Organism: Thermotoga naphthophila RKU-10
Source: RegPrecise 3
Regulator type: Transcription factor
Regulation mode: repressor
Size: 27 genes in 7 operons
Method: comparative genomics reconstruction; positions are relative to the first gene's start codon

Regulated operons:
- xtpN-bgaL. Site: gaaATTTCTTtAgtgaAAAaAAT at -13 (score 4.9). Genes: xtpN (Tnap_0948): Predicted xylose oligosaccharide ABC transporter, substrate-binding component; bgaL (Tnap_0949): Beta-galactosidase (EC 3.2.1.23).
- xylA-TM1668. Site: ATAATTGATTGATAGAAAAAATT at -38 (score 5). Genes: xylA (Tnap_1139): Xylose isomerase (EC 5.3.1.5); TM1668 (Tnap_1138): conserved hypothetical protein.
- xylR-adhB-xylF-xylU-xylE-xylK-xylB. Site: ATTATTTCCCGCATATAATTAAT at -61 (score 5.2). Genes: xylR (Tnap_0740): Xylose-responsive transcription regulator, ROK family; adhB (Tnap_0741): Iron-containing alcohol dehydrogenase; xylF (Tnap_0742): Xylose ABC transporter, permease component; xylU (Tnap_0743): Acetyl xylan esterase XylU (EC 3.1.1.41); xylE (Tnap_0744): Xylose ABC transporter, substrate-binding component; xylK (Tnap_0745): Xylose ABC transporter, ATP-binding component; xylB (Tnap_0746): Xylulose kinase (EC 2.7.1.17).
- xloE-xloF-xloG-xloK-xloL-xyl3-axeA. Site: AATATTTCCCGAAAGGAAAAAAT at -53 (score 5.8). Genes: xloE (Tnap_0701): Xylose oligosaccharides ABC transporter, sugar-binding protein; xloF (Tnap_0702): Xylose oligosaccharides ABC transporter, permease protein 1; xloG (Tnap_0703): Xylose oligosaccharides ABC transporter, permease protein 2; xloK (Tnap_0704): Xylose oligosaccharides ABC transporter, ATP-binding protein 1; xloL (Tnap_0705): Xylose oligosaccharides ABC transporter, ATP-binding protein 2; xyl3 (Tnap_0706): Beta-xylosidase (EC 3.2.1.37); axeA (Tnap_0707): Acetyl xylan esterase (EC 3.1.1.41).
- xynB. Site: ATTTTTTCCTTTCGGGAAATATT at -189 (score 5.8). Genes: xynB (Tnap_0700): Endo-1,4-beta-xylanase B ( EC 3.2.1.8 ).
- xtpF-xtpG-xtpK-xtpL-xtpE-aguA. Site: GTTATTTTTTGTAAAGAAAAAAT at -253 (score 5.8). Genes: xtpF (Tnap_0690): Xylan oligosaccharide ABC transporter, permease component 1; xtpG (Tnap_0689): Xylan oligosaccharide ABC transporter, permease component 2; xtpK (Tnap_0688): Xylan oligosaccharide ABC transporter, ATP-binding protein 1; xtpL (Tnap_0687): Xylan oligosaccharide ABC transporter, ATP-binding protein 2; xtpE (Tnap_0686): Xylan oligosaccharide ABC transporter, substrate-binding component; aguA (Tnap_0685): Alpha-glucuronidase (EC 3.2.1.139).
- xynA1-cenC. Site: ATTTTTTCTTTACAAAAAATAAC at -87 (score 5.8). Genes: xynA1 (Tnap_0691): Endo-1,4-beta-xylanase A precursor (EC 3.2.1.8); cenC (Tnap_0692): Carbohydrate-binding, CenC domain protein.

Biological process: Xylose utilization
Effector: Xylose; Glucose
Regulator family: ROK
Regulator locus tag: Tnap_0740
Regulog: XylR - Thermotogales
